# CPT2
Organism: Homo sapiens
Identifier: P23786
Protein name: Carnitine O-palmitoyltransferase 2, mitochondrial

Regulation collected from pathway and interaction resources:
1. SYVN1 (E3 ubiquitin-protein ligase synoviolin) inhibits CPT2 [SIGNOR; PMID 33207079]
2. Signalling regulators without a cited paper, each activates CPT2: PPARA, RXRA, RXRB, RXRG [Wang]
3. AR (Androgen receptor) regulates transcription of CPT2 [DoRothEA-reviews, RegNetwork, TRED, DoRothEA confidence A; PMID 17721441]

Intercellular roles and location: intracellular, peripheral